MNXR146980: S-adenosyl-L-methionine:tRNA adenine N1-methyltransferase

Reaction: S-adenosyl-L-homocysteine (MNXM1102167) + tRNA containing N1-methyladenine (MNXM9187) = S-adenosyl-L-methionine (MNXM1363767) + tRNA adenine (MNXM740274)
Not balanced or not checked.
Compounds:
- S-adenosyl-L-homocysteine (MNXM1102167; chebi:57856), C14H20N6O5S, charge 0, SMILES NC1=NC=NC2=C1N=CN2[C@@H]1O[C@H](CSCC[C@H]([NH3+])C(=O)[O-])[C@@H](O)[C@H]1O
- tRNA containing N1-methyladenine (MNXM9187; keggC:C04156), C21H32N5O19P3*2, charge 0, SMILES [*][C@@H]1O[C@H](COP(=O)(O)O[C@H]2[C@@H](O)[C@H](N3C=NC4=C3N=CN(C)C4=N)O[C@@H]2COP(=O)(O)O[C@H]2[C@@H](O)[C@H]([*])O[C@@H]2COP(=O)(O)O)[C@@H](O)[C@H]1O
- S-adenosyl-L-methionine (MNXM1363767; chebi:59789), C15H23N6O5S, charge 1, SMILES C[S+](CC[C@H]([NH3+])C(=O)[O-])C[C@H]1O[C@@H](N2C=NC3=C2N=CN=C3N)[C@H](O)[C@@H]1O
- tRNA adenine (MNXM740274; seedM:cpd17469)
EC numbers: 2.1.1.286 (25S rRNA (adenine(2142)-N(1))-methyltransferase); 2.1.1.287 (25S rRNA (adenine(645)-N(1))-methyltransferase)

The same reaction in each source database:
- ModelSEED rxn14343 (S-adenosyl-L-methionine:tRNA adenine N1-methyltransferase; R00596; S-adenosyl-L-methionine:25S rRNA (adenine2142-N1)-methyltransferase; S-adenosyl-L-methionine:25S rRNA (adenine645-N1)-methyltransferase; S-adenosyl-L-methionine:tRNA (adenine-N1-)-methyltransferase): S-Adenosyl-L-methionine + tRNA adenine = S-Adenosyl-homocysteine + H+ + tRNA containing N1-methyladenine
